Curated chemical-gene interactions, Comparative Toxicogenomics Database
Organism: Danio rerio

Effects on cell and tissue processes:
- the compound affects gonad development, in Gonads (PMID 38176580)

Compound: Dienestrol (MeSH D004028)
